Target: COL20A1
Organism: Homo sapiens
Identifier: Q9P218
Protein name: Collagen alpha-1(XX) chain

Regulation collected from pathway and interaction resources:
1. FOXP3 (Forkhead box protein P3) regulates transcription of COL20A1 [HTRIdb; PMID 20554955]
2. Binding partners, no direction known: TEX11 [HPRD, SPIKE; PMID 16189514, 17145710]

Intercellular roles and location: ecm, extracellular, intracellular, ligand, secreted